Pathway: gluconeogenesis
Organism: Novosphingobium aromaticivorans (strain ATCC 700278 / DSM 12444 / CCUG 56034 / CIP 105152 / NBRC 16084 / F199)

Class: Carbohydrate biosynthesis

Member: Phosphoenolpyruvate carboxykinase (ATP), gene pckA (Saro_2908), UniProt Q2G480, EC 4.1.1.49
  oxaloacetate + ATP = phosphoenolpyruvate + ADP + CO2 [RHEA:18617]
  Cofactors: Mn(2+)
  Location: Cytoplasm
  Evidence for the pathway: by sequence model
Member: Glucose-6-phosphate isomerase, gene pgi (Saro_1809), UniProt Q2G7C4, EC 5.3.1.9
  alpha-D-glucose 6-phosphate = beta-D-fructose 6-phosphate [RHEA:11816]
  Location: Cytoplasm
  Evidence for the pathway: by sequence model
